Curated chemical-gene interactions, Comparative Toxicogenomics Database
Organism: Homo sapiens

Effects on cell and tissue processes:
- the compound affects amino acid transport, in Hep G2 Cells (PMID 32363662)
- [the compound affects amino acid transport] which results in decreased uptake of D-Aspartic Acid, in Hep G2 Cells (PMID 32363662)
- the compound affects the reaction [[bisphenol A affects amino acid transport] which affects the uptake of D-Aspartic Acid], in Hep G2 Cells (PMID 32363662)
- [Choline co-treated with the compound] affects amino acid transport, in Hep G2 Cells (PMID 32363662)
- [[Choline co-treated with the compound] affects amino acid transport] which results in decreased uptake of D-Aspartic Acid, in Hep G2 Cells (PMID 32363662)

Compound: benzyloxyaspartate (MeSH C120673)
